NUP62 (Homo sapiens): relations recorded in Comparative Toxicogenomics Database
Gene-to-gene relations here were derived automatically, often by joining two papers through a shared chemical. They need not mean that one gene acts on the other.

NUP62 has its expression controlled by FGF2 [PMID 37664457]; PPARA [PMID 19710929].
NUP62 has its state changed by OGA.
NUP62 is affected by Salinomycin [PMID 19682730]; atrazine [PMID 22378314]; auramine O [PMID 28722353]; benzo[a]pyrene [PMID 27901495]; benzo[a]pyrene diol epoxide I [PMID 19150397, 20382639]; benzo[e]pyrene [PMID 30157460]; cadmium atom [PMID 35301059]; caffeine [PMID 35688186]; crocidolite asbestos [PMID 17331233, 29523930]; cyclosporin A [PMID 25562108, 27989131]; dicrotophos [PMID 28302478]; enzyme inhibitor [PMID 23301498]; ivermectin [PMID 32959892]; leflunomide [PMID 28988120]; methapyrilene [PMID 30157460]; methyl methanesulfonate [PMID 23649840]; methylmercury chloride [PMID 28001369]; paracetamol [PMID 21420995]; picoxystrobin [PMID 33512557]; pirinixic acid [PMID 19710929]; rotenone [PMID 33512557]; sodium arsenite [PMID 20816728]; sunitinib [PMID 31533062]; trichostatin A [PMID 28542535]; valproic acid [PMID 22083351, 28001369, 29154799].
NUP62 is affected by vorinostat [PMID 22083351].